MNXR112112: dTDP-4-amino-4,6-dideoxy-D-glucose ammonia-lyase (dTDP-3-oxo-4,6-dideoxy-D-glucose-forming)

Reaction: dTDP-3-dehydro-4,6-dideoxy-alpha-D-glucose (MNXM1101297) + 5'-deoxyadenosine (MNXM1103313) + NH4(+) (MNXM729302) + L-methionine (MNXM738804) + Acceptor (MNXM8975) = Reduced acceptor (MNXM1102419) + dTDP-4-amino-4,6-dideoxy-alpha-D-glucose (MNXM114266) + S-adenosyl-L-methionine (MNXM1363767)
Not balanced or not checked.
Compounds:
- dTDP-3-dehydro-4,6-dideoxy-alpha-D-glucose (MNXM1101297; chebi:76280), C16H22N2O14P2, charge -2, SMILES CC1=CN([C@H]2C[C@H](O)[C@@H](COP(=O)([O-])OP(=O)([O-])O[C@H]3O[C@H](C)CC(=O)[C@H]3O)O2)C(=O)NC1=O
- 5'-deoxyadenosine (MNXM1103313; chebi:17319), C10H13N5O3, charge 0, SMILES C[C@H]1O[C@@H](N2C=NC3=C2N=CN=C3N)[C@H](O)[C@@H]1O
- NH4(+) (MNXM729302; chebi:28938), H4N, charge 1, SMILES [H][N+]([H])([H])[H]
- L-methionine (MNXM738804; chebi:57844), C5H11NO2S, charge 0, SMILES CSCC[C@H]([NH3+])C(=O)[O-]
- Acceptor (MNXM8975; keggC:C00028)
- Reduced acceptor (MNXM1102419; keggC:C00030)
- dTDP-4-amino-4,6-dideoxy-alpha-D-glucose (MNXM114266; chebi:68501), C16H26N3O14P2, charge -1, SMILES CC1=CN([C@H]2C[C@H](O)[C@@H](COP(=O)([O-])OP(=O)([O-])O[C@H]3O[C@H](C)[C@@H]([NH3+])[C@H](O)[C@H]3O)O2)C(=O)NC1=O
- S-adenosyl-L-methionine (MNXM1363767; chebi:59789), C15H23N6O5S, charge 1, SMILES C[S+](CC[C@H]([NH3+])C(=O)[O-])C[C@H]1O[C@@H](N2C=NC3=C2N=CN=C3N)[C@H](O)[C@@H]1O
EC numbers: 4.3.1.30 (dTDP-4-amino-4,6-dideoxy-D-glucose ammonia-lyase)

The same reaction in each source database:
- KEGG R08583 (dTDP-4-amino-4,6-dideoxy-D-glucose ammonia-lyase (dTDP-3-oxo-4,6-dideoxy-D-glucose-forming)): dTDP-4-amino-4,6-dideoxy-D-glucose + S-Adenosyl-L-methionine + Reduced acceptor <=> dTDP-3-oxo-4,6-dideoxy-D-glucose + Ammonia + L-Methionine + 5'-Deoxyadenosine + Acceptor
